Organism: Homo sapiens

Complexes listed under this subunit:
1. [this subunit] x6 [PDB; PDB:6uca]

Subunit: ZCCHC4